MNXR168598: (2S)-methylsuccinyl-CoA dehydrogenase

Reaction: oxidized [electron-transfer flavoprotein] (MNXM1090203) + (2S)-methylsuccinyl-CoA (MNXM1105876) = reduced [electron-transfer flavoprotein] (MNXM1090204) + 2-methylfumaryl-CoA (MNXM1102866)
Not balanced or not checked.
EC numbers: 1.3.8.12 ((2S)-methylsuccinyl-CoA dehydrogenase)

The same reaction in each source database:
- Rhea 45028: (2S)-methylsuccinyl-CoA + oxidized [electron-transfer flavoprotein] + H(+) = 2-methylfumaryl-CoA + reduced [electron-transfer flavoprotein]
